Organism: Homo sapiens
Source: DisGeNet, disease

Members (67):
- ALB, APEX1, ASIC1, ASTN1, BDNF, CCL2, CD14, CEBPB, CES1, CFB, CHRM2, CHRNA7, CLEC4E, CSF3, CXCL10, EPO, FGF2, FOS, GABRB3, GABRG3, GRM8, GSK3B, HSPA1A, IFNL3, IL10, IL12RB2, IL13RA2, IL17RD, IL18R1, IL1A, IL1B, IL1R1, IL1RN, IL2, IL31RA, IL6, IL7, IL9R, IRF1, JUN, LSG1, LY86, MMP9, MPO, NPPB, PARP1, PGLYRP1, PPP3CA, PTGS2, S100B
- SERPINC1, SOD2, TICAM2, TLR1, TLR2, TLR4, TLR9, TNF, TNFRSF13B, TNFRSF13C, TNFRSF14, TNFRSF1A, TNFSF10, TNFSF12, TRAF4, UCP2, VEGFA

Category: Injuries, Acute Brain